Pathway figure: Model for biosynthesis of MccE492 showing that enterobactin is a precursor and that the MccE492 siderophore-peptide is the mature form of the microcin
Paper: Insight into Siderophore-Carrying Peptide Biosynthesis: Enterobactin Is a Precursor for Microcin E492 Posttranslational Modification . Gaëlle Vassiliadis, et al. Antimicrob Agents Chemother. 2007 Oct;51(10):3546-3553. PMC2043276, F6
Text mining of the figure suggests these Homo sapiens genes: TYR, AFF4, TYRP1, NT5E

Caption: Model for biosynthesis of MccE492 showing that enterobactin is a precursor and that the MccE492 siderophore-peptide is the mature form of the microcin. After translation, MceA (the MccE492 precursor protein) is subjected to posttranslational modification at the C-terminal serine. The synthesis of enterobactin (Ent) is performed by the aroABCDEFGHKL (shikimate pathway; boxed)- and entABCDEF-encoded machineries. Ent is the precursor of posttranslational modification biosynthesis, which most likely starts with MceC, a putative C-glucosyltransferase. The resulting Glc-Ent is then converted into linear Glc-DHBS3 by MceD, a putative enterobactin esterase, and transferred onto the carboxylate of the MceA C-terminal serine. This last step is believed to involve MceI, MceJ, and maybe MceC. MccE492 then results from the cleavage of the N-terminal leader peptide of MceA-Glc-DHBS3 during export (the MceG/MceH/TolC export machinery is represented by gray spheres in the membrane). MccE492 intermediate forms (u-MccE492-Glc-DHBS and u-MccE492-Glc-DHBS2) are thought to result from further hydrolysis of MceA-Glc-DHBS3 (MceD enzymatic activity), cleavage of the leader peptide, and subsequent export. u-MccE492 results from MceA leader cleavage and subsequent export under certain culture conditions. The mceABCDEHGHIJ gene cluster is presented (inset). Genes involved (or supposed to be) in the synthesis, posttranslational modification, and export of MccE492 are shown as plain black arrows, black hatched arrows, and gray arrows, respectively. IM and OM, inner membrane and outer membrane, respectively.
